MNXR129365: reaction in the MetaNetX namespace

Reaction: H(+) + NADPH + phenylglyoxal = NADP(+) + 2-hydroxyacetophenone
Mass and charge balanced.
EC numbers: 1.1.1; 1.1.1.188 (prostaglandin-F synthase); 1.1.1.2 (alcohol dehydrogenase (NADP(+))); 1.1.1.21 (aldose reductase); 1.1.1.283 (methylglyoxal reductase (NADPH)); 1.3.1.20 (trans-1,2-dihydrobenzene-1,2-diol dehydrogenase)

The same reaction in each source database:
- SABIO-RK 10020: H+ + NADPH + Phenylglyoxal = NADP+ + 2-Hydroxyacetophenone
